3-hydroxyacyl-CoA dehydrogenase type-2 (HSD17B10, UniProt Q99714)

Organism: Homo sapiens
EC: 1.1.1.35; 1.1.1.51; 1.1.1.178
Copies in the complex: 4

Function:
Functions in mitochondrial tRNA maturation. Part of mitochondrial ribonuclease P, an enzyme composed of MRPP1/TRMT10C, MRPP2/HSD17B10 and MRPP3/KIAA0391, which cleaves tRNA molecules in their 5'-ends. By interacting with intracellular amyloid-beta, it may contribute to the neuronal dysfunction associated with Alzheimer disease (AD).

Reactions catalysed:
3-Hydroxydodecanoyl-CoA + NAD <=> 3-Oxododecanoyl-CoA + NADH + Hydrogen Ion
3-Hydroxydecanoyl-CoA + NAD <=> 3-Oxodecanoyl-CoA + Hydrogen Ion + NADH
3-Hydroxyoctanoyl-CoA + NAD <=> 3-Oxooctanoyl-CoA + Hydrogen Ion + NADH
3-Hydroxyhexanoyl-CoA + NAD <=> 3-Oxohexanoyl-CoA + NADH + Hydrogen Ion
NAD + 3-Hydroxy-5-methylhex-4-enoyl-CoA => NADH + Hydrogen Ion + 5-Methyl-3-oxo-4-hexenoyl-CoA
(3S)-3-Hydroxyadipyl-CoA + NAD => 3-Oxoadipyl-CoA + NADH + Hydrogen Ion